EC 6.4.1.1: pyruvate carboxylase

Reaction catalysed:
- hydrogencarbonate + pyruvate + ATP = oxaloacetate + ADP + phosphate + H(+)
Other names: pyruvic carboxylase
Comments:
- The animal enzyme requires acetyl-CoA.
Class: Ligases (EC 6.-.-.-) > Forming carbon-carbon bonds (EC 6.4.-.-) > Forming carbon-carbon bonds (EC 6.4.1.-)
Rhea reactions: hydrogencarbonate + pyruvate + ATP = oxaloacetate + ADP + phosphate + H(+) (RHEA:20844)
Cofactors recorded on its proteins: biotin (15), Zn(2+) (9), Mn(2+) (9), Mg(2+) (5), Co(2+) (5)
Pathways recorded on its proteins:
- Carbohydrate biosynthesis; gluconeogenesis (17)

Swiss-Prot proteins (20 in 17 organisms):
- Archaeoglobus fulgidus (strain ATCC 49558 / DSM 4304 / JCM 9628 / NBRC 100126 / VC-16): pycA (O30019)
- Aspergillus niger: pyc (Q9HES8)
- Aspergillus terreus: pyc (O93918)
- Aspergillus terreus (strain NIH 2624 / FGSC A1156): pyc (Q0CLK1)
- Bacillus subtilis (strain 168): pyc (Q9KWU4)
- Bos taurus (Bovine): PC (Q29RK2)
- Caenorhabditis elegans: pyc-1 (O17732)
- Homo sapiens (Human): PC (P11498)
- Komagataella pastoris (Yeast) (Pichia pastoris): PYC1 (P78992)
- Methanocaldococcus jannaschii (strain ATCC 43067 / DSM 2661 / JAL-1 / JCM 10045 / NBRC 100440) (Methanococcus jannaschii): pycA (Q58626), pycB (Q58628)
- Methanothermobacter thermautotrophicus (strain ATCC 29096 / DSM 1053 / JCM 10044 / NBRC 100330 / Delta H) (Methanobacterium thermoautotrophicum): pycA (O27939), pycB (O27179)
- Mus musculus (Mouse): Pc (Q05920)
- Pichia angusta (Yeast) (Hansenula polymorpha): PYC (Q8X1T3)
- Rattus norvegicus (Rat): Pc (P52873)
- Saccharomyces cerevisiae (strain ATCC 204508 / S288c) (Baker's yeast): PYC1 (P11154), PYC2 (P32327)
- Schizosaccharomyces pombe (strain 972 / ATCC 24843) (Fission yeast): pyr1 (Q9UUE1)
- Staphylococcus aureus (strain Mu50 / ATCC 700699): pycA (A0A0H3JRU9)
